SOAT2 (Homo sapiens): relations recorded in HumanCyc
Pathway Commons derived these pairs by rule from the database's reactions. Any PMIDs belong to those reactions, and may not test the pair.

SOAT2 catalyses a step that follows the step catalysed by ACSBG1 [PMID 9756920]; ACSBG2 [PMID 9756920]; ACSL1 [PMID 9756920, 10548543]; ACSL3 [PMID 9756920]; CPT1A [PMID 9691089, 9756920]; CPT1B [PMID 9344464, 9756920]; CPT1C [PMID 9756920]; CPT2 [PMID 1528846, 9756920]; DHCR24 [PMID 8049197, 8407899, 9756920, 10438503, 11519011, 11584272 and 2 more]; DHCR7 [PMID 8049197, 8407899, 9465114, 9634533, 9653161, 9683613 and 7 more]; SLC27A2 [PMID 9756920].
SOAT2 catalyses a step that precedes the step catalysed by AACS [PMID 7061490, 8049197, 8407899, 9756920, 10438503, 10843999 and 6 more]; ABHD14B [PMID 9756920, 31478652]; ACAA1 [PMID 6766863, 9756920, 11330072]; ACAA2 [PMID 9756920, 18371312]; ACAT1 [PMID 5725512, 9756920, 17371050]; ACAT2 [PMID 9756920, 15733928]; ACLY [PMID 1371749, 2295639, 8049197, 8407899, 9756920, 10438503 and 10 more]; ACSBG1 [PMID 8049197, 8407899, 9756920, 10438503, 10954726, 11584272 and 4 more]; ACSBG2 [PMID 8049197, 8407899, 9756920, 10438503, 10954726, 11584272 and 6 more]; ACSF3 [PMID 9756920, 21846720]; ACSL1 [PMID 1531127, 8049197, 8407899, 9756920, 10438503, 10548543 and 6 more]; ACSL3 [PMID 1531127, 8049197, 8407899, 9756920, 10438503, 10548543 and 10 more]; ACSL6 [PMID 8049197, 8407899, 9756920, 10438503, 10548543, 11584272 and 5 more]; ACSM1 [PMID 9756920, 10434065, 11470804]; ACSM3 [PMID 9756920]; ACSM4 [PMID 9756920]; ACSM5 [PMID 9756920]; ACSM6 [PMID 9756920]; ACSS1 [PMID 9756920]; ACSS2 [PMID 8049197, 8407899, 9756920, 10438503, 10843999, 11584272 and 3 more]; ACSS3 [PMID 9756920]; ALDH1B1 [PMID 9756920]; ALDH3A1 [PMID 6884990, 9756920, 12810727]; ALDH3B1 [PMID 6884990, 9756920, 12810727]; ALDH3B2 [PMID 6884990, 9756920, 12810727].
SOAT2 catalyses a step that precedes the step catalysed by ALDH6A1 [PMID 1527093, 9756920, 10947204]; BCKDHA [PMID 2365818, 3718468, 9621512, 9756920]; BCKDHB [PMID 2365818, 3718468, 9621512, 9756920]; CPT1A [PMID 44, 3955080, 7551818, 7977144, 8214594, 8491807 and 30 more]; CPT1B [PMID 44, 3955080, 7551818, 7977144, 8214594, 8491807 and 30 more]; CPT1C [PMID 44, 3955080, 7551818, 7977144, 8214594, 8491807 and 29 more]; CPT2 [PMID 44, 1528846, 3955080, 7551818, 7977144, 8214594 and 30 more]; DBT [PMID 2365818, 3718468, 9621512, 9756920]; DHTKD1 [PMID 9756920, 23141293]; DLD [PMID 2365818, 3718468, 9621512, 9756920]; HADHB [PMID 7639525, 9756920]; SCP2 [PMID 9756920, 10706581]; SLC27A2 [PMID 8049197, 8407899, 9756920, 10198260, 10438503, 10479480 and 12 more]; SLC27A4 [PMID 9, 2009, 9756920, 10518211, 12856180, 15653672 and 5 more]; SLC27A5 [PMID 8049197, 8407899, 9756920, 10438503, 10479480, 10749848 and 8 more].
SOAT2 controls consumption of cholesterol [PMID 8049197, 8407899, 9756920, 10438503, 11584272, 19141679 and 1 more]; long-chain fatty acyl-CoA [PMID 9756920].
SOAT2 controls production of coenzyme A(4-) [PMID 8049197, 8407899, 9756920, 10438503, 11584272, 19141679 and 1 more].